Olfr1121 (MGI:MGI:3030955)
GO-CAM causal activity model. Organism: Mus musculus.

Annotated activities:
- Or12e9 acts causally upstream of or within G protein-coupled receptor signaling pathway [PMID 14611657]
- Or12e9 acts causally upstream of or within sensory perception of smell [PMID 14611657]
- Or12e9 has olfactory receptor activity [PMID 14611657]
Other statements:
- Or12e9 (located in membrane) [PMID 14611657]